Category: Smooth muscle cells
Organism: Homo sapiens
Source: PanglaoDB, cell type

Members (83):
ACKR3, ACTA2, ACTC1, ACTG2, ADAMDEC1, AKT2, ANGPT1, ANKRD1, AOC3, BGN, CCN3, CNN1, CRABP1, DES, DMPK, EHD2, FABP4, FAS, FBLN5, FHL2, GJA4, GJC1, HEXIM1, HHIP, HSPB6, IRAG1, ITGA1, ITGA8, ITGA9, JPH2, KAT2B, KCNAB1, KCNMB1, KIF1C, LAMB2, LGR6, LMO7, LMOD1, LOX, MAP3K7CL, MFAP5, MSRB3, MUSTN1, MYH11, MYH6, MYL9, MYLK, MYLK4, NEXN, NF2
NOTCH3, NOX4, NRP2, OBSCN, OGN, OTUD1, PCP4L1, PDE4DIP, PDGFD, PLN, PLXNA1, PRXL2C, RASL12, RBPMS2, RGS5, RPRM, RRAD, SEC24D, SH3BGR, SLC38A11, SMOC1, SMTN, SNCG, SOD3, SPEG, SPON2, SSPN, TAGLN, TCF21, VASN, WFDC1, WWP2, ZBTB44